Organism: Desulfovibrio vulgaris str. Miyazaki F
Source: RegPrecise 3
Regulator type: Transcription factor
Size: 3 genes in 1 operons
Method: comparative genomics reconstruction; positions are relative to the first gene's start codon

Regulated operons:
- DvMF_0213-DvMF_0215-DvMF_0216. Sites: TGTGCAATTTTGTGCACA at -177 (score 5.7); TGTGCAGCAGGGTGCGGA at -47 (score 4.8). Genes: DvMF_0213: PAS/PAC sensor signal transduction histidine kinase; DvMF_0215: two component, sigma54 specific, transcriptional regulator, Fis family; DvMF_0216: hypothetical protein.

Regulon: DVU1419 regulon
Regulator family: Fis
Regulator locus tag: DvMF_0215
Regulog: DVU1419 - Desulfovibrionales
